streptopain
EC 3.4.22.10
Class: Hydrolases > Acting on peptide bonds (peptidases) > Cysteine endopeptidases
Also called: Streptococcus peptidase A; streptococcal cysteine proteinase; Streptococcus protease

## Reaction
  Preferential cleavage with hydrophobic residues at P2, P1 and P1'

## Comment
  From the bacterium, group A Streptococcus. Formed from the proenzyme by limited proteolysis. Type example of peptidase family C10.

## Orthologs
  streptopain (speB, K01364)

## History
  EC 3.4.22.10 created 1961 as EC 3.4.4.18, transferred 1972 to EC 3.4.22.10

## References
  Elliott SD and Liu T-Y. Streptococcal proteinase. Methods Enzymol 19:252-261 (1970)
  Liu T-Y and Elliott SD. Streptococcal proteinase. In: Boyer PD (ed). The Enzymes. 3rd ed. New York: Academic Press; 1971. p. 609-647.
  Tai JY et al. Primary structure of streptococcal proteinase. III. Isolation of cyanogen bromide peptides: complete covalent structure of the polypeptide chain. J Biol Chem 251:1955-9 (1976) PMID:1270417
  Lo SS et al. The mixed disulfide in the zymogen of streptococcal proteinase. Characterization and implication for its biosynthesis. J Biol Chem 259:11041-5 (1984) PMID:6381494
